galactomannan degradation locus of Bacteroides ovatus (PUL0179)
============================================================

Experimentally studied polysaccharide utilization locus (dbCAN-PUL).
Substrate: galactomannan
Direction: degradation
Organism: Bacteroides ovatus
Genome: JH724241.1, 777587-798381
Loci: HMPREF1070_00547-HMPREF1070_00560
Evidence: enzyme activity assay, enzyme specificity assay, substrate specificity assay
PMID: 27288925
CAZyme families: CE7,GH130_1,GH26
Paper: A beta-mannan utilization locus in Bacteroides ovatus involves a GH36 alpha-galactosidase active on galactomannans. 27288925, FEBS Lett. 2016 Jul;590(14):2106-18. doi: 10.1002/1873-3468.12250. Epub 2016 Jun 28.

The Bacova_02091 gene in the beta-mannan utilization locus of Bacteroides ovatus encodes a family GH36 alpha-galactosidase (BoGal36A), transcriptionally upregulated during growth on galactomannan. Characterization of recombinant BoGal36A reveals unique properties compared to other GH36 alpha-galactosidases, which preferentially hydrolyse terminal alpha-galactose in raffinose family oligosaccharides. BoGal36A prefers hydrolysing internal galactose substitutions from intact and depolymerized galactomannan. BoGal36A efficiently releases (> 90%) galactose from guar and locust bean galactomannans, resulting in precipitation of the polysaccharides. As compared to other GH36 structures, the BoGal36A 3D model displays a loop deletion, resulting in a wider active site cleft which likely can accommodate a galactose-substituted polymannose backbone.

Genes in order:

HMPREF1070_00547, 1-840 (-): hypothetical protein
HMPREF1070_00548, 868-2058 (-): hypothetical protein
HMPREF1070_00549, 2072-3355 (-): CAZyme, CE7
HMPREF1070_00550, 3363-4730 (-): transporter, TC 2.A.2.3.6
HMPREF1070_00551, 4727-5905 (-): CAZyme, GH130_1
HMPREF1070_00552, 5924-6994 (-): CAZyme, GH26
HMPREF1070_00553, 7030-8229 (-): CAZyme, GH26
HMPREF1070_00554, 8469-9260 (-): hypothetical protein
HMPREF1070_00555, 9326-10498 (-): hypothetical protein
HMPREF1070_00556, 10532-12328 (-): hypothetical protein
HMPREF1070_00557, 12352-15597 (-): transporter, TC 1.B.14.6.1
HMPREF1070_00558, 15653-16093 (-): hypothetical protein
HMPREF1070_00559, 16126-16566 (-): hypothetical protein
HMPREF1070_00560, 16803-20795 (+): transcription factor, HTH_AraC,HTH_AraC,DBD-SUPERFAMILY + 0036286,DBD-SUPERFAMILY + 0035607
HMPREF1070_00561, 20792-20795 (-): hypothetical protein